Relations between molecules in a Homo sapiens pathway from NCI Pathway Interaction Database (part 2 of 4).
The pairs below are inferred automatically from reactions and complexes. Any citations are for those, not for the pair itself.

- GRB2 changes the state of RASGRP1 [PMID 1334462, 1374290, 1376928, 1599430, 1705565, 2011584 and 26 more]; RASGRP2 [PMID 1334462, 1374290, 1376928, 1599430, 1705565, 2011584 and 20 more]; SGK1 [PMID 1652056, 7982920, 8052307, 9029085, 9307042, 9593664 and 25 more]; VAV2 [PMID 1372019, 1374684, 1381348, 1652056, 2466336, 2833705 and 150 more].
- HCK changes the state of ARFGAP1 [PMID 1708307, 8125934, 8316840, 8903320, 9115251, 9388229 and 14 more]; CALM1, CALM2, CALM3 [PMID 1708307, 8125934, 8316840, 8903320, 9115251, 9398617 and 16 more]; CHN2 [PMID 1708307, 8125934, 8316840, 8903320, 9115251, 9398617 and 14 more]; HRAS [PMID 1379346, 1708307, 7637786, 7684828, 7828890, 8125934 and 44 more]; KRAS [PMID 1708307, 8125934, 8316840, 8903320, 9115251, 9398617 and 22 more]; NFATC2 [PMID 1708307, 8125934, 8316840, 8903320, 9115251, 9398617 and 14 more]; NRAS [PMID 1379346, 1708307, 8125934, 8316840, 8903320, 9115251 and 24 more]; PRKCA [PMID 1334462, 1708307, 2196173, 8125934, 8316840, 8319594 and 26 more]; PRKCB [PMID 1334462, 1708307, 2196173, 8125934, 8316840, 8319594 and 20 more]; PRKCD [PMID 1334462, 1708307, 2196173, 7499357, 7935392, 8125934 and 35 more]; PRKCE [PMID 1334462, 1708307, 2196173, 7737351, 8125934, 8316840 and 25 more]; PRKCG [PMID 1708307, 8125934, 8316840, 8319594, 8903320, 9115251 and 16 more]; PRKCH [PMID 1708307, 8125934, 8316840, 8319594, 8903320, 9115251 and 14 more]; PRKCQ [PMID 1334462, 1708307, 2196173, 3919143, 8125934, 8316840 and 27 more]; PRRT2 [PMID 1708307, 8125934, 8316840, 8903320, 9115251, 9398617 and 15 more]; RASGRP1 [PMID 1334462, 1708307, 2196173, 8125934, 8316840, 8903320 and 21 more]; RASGRP2 [PMID 1334462, 1708307, 2196173, 8125934, 8316840, 8903320 and 21 more]; RRAS [PMID 1708307, 8125934, 8316840, 8903320, 9115251, 9228027 and 22 more]; TRPC3 [PMID 1334462, 1708307, 2196173, 8125934, 8316840, 8903320 and 19 more].
- HLA-DRB1 changes the state of CALM1, CALM2, CALM3 [PMID 1883394, 8125934, 9846481, 10677043, 11287959, 11972023 and 13 more]; CAMK2A [PMID 1883394, 8125934, 9846481, 10677043, 10777564, 11287959 and 16 more]; CD80, CD86 [PMID 7568038]; CSK [PMID 10790433]; CSNK1A1, NFATC3 [PMID 1883394, 8125934, 9630228, 9846481, 10677043, 11287959 and 11 more]; FKBP1A [PMID 1715244, 1883394, 8125934, 9846481, 10677043, 11287959 and 11 more]; MAPK1, MAPK3 [PMID 1330321, 1883394, 7898932, 7992057, 8125934, 8223433 and 84 more]; NFATC2 [PMID 1883394, 8125934, 9846481, 10677043, 10788511, 11030334 and 14 more]; NOS3 [PMID 1883394, 8125934, 9846481, 10677043, 11287959, 11972023 and 11 more]; PPP3CB [PMID 1883394, 8125934, 9846481, 10677043, 11287959, 11972023 and 11 more]; PRKCA [PMID 1883394, 8125934, 8486706, 8903320, 9296496, 9398617 and 21 more]; PRKCB [PMID 1883394, 8125934, 8903320, 9296496, 9846481, 10327068 and 16 more]; PRKCD [PMID 1883394, 8125934, 9846481, 10677043, 11171046, 11287959 and 12 more]; PRKCG [PMID 1883394, 8125934, 9296496, 9846481, 10677043, 11287959 and 12 more]; PRRT2 [PMID 1883394, 8125934, 9846481, 10677043, 11287959, 11532940 and 11 more]; PTK2B [PMID 1883394, 8125934, 9846481, 10677043, 11287959, 11972023 and 12 more]; PTK2 [PMID 1883394, 8125934, 9388267, 9706149, 9755104, 9846481 and 22 more]; RASGRP2 [PMID 1883394, 8125934, 9846481, 10677043, 10918068, 11287959 and 12 more]; SPHK1 [PMID 1883394, 8125934, 9846481, 10463951, 10677043, 11287959 and 11 more].
- HRAS changes the state of ABI1 [PMID 1652056, 7982920, 8052307, 9029085, 9307042, 9593664 and 38 more]; ABI2, WASF1 [PMID 1652056, 7982920, 8052307, 9029085, 9307042, 9593664 and 25 more]; ADAP1 [PMID 1652056, 7982920, 8052307, 9029085, 9307042, 9593664 and 24 more]; AKT1 [PMID 1652056, 7637810, 7982920, 8052307, 8524413, 8617294 and 63 more]; AKT2, AKT3 [PMID 1652056, 7982920, 8052307, 9029085, 9307042, 9512493 and 24 more]; APC, ARHGEF4 [PMID 1652056, 7982920, 8052307, 9029085, 9307042, 9593664 and 24 more]; ARAP3 [PMID 1652056, 7982920, 8052307, 9029085, 9307042, 9593664 and 24 more]; ARF6 [PMID 1652056, 7982920, 8052307, 9029085, 9307042, 9593664 and 27 more]; BRK1, CYFIP2, NCKAP1 [PMID 1652056, 7982920, 8052307, 9029085, 9307042, 9593664 and 35 more]; BTK, ITK [PMID 1652056, 7982920, 8052307, 9029085, 9307042, 9326591 and 24 more]; CYTH1 [PMID 1652056, 7982920, 8052307, 9029085, 9072969, 9307042 and 25 more]; CYTH2 [PMID 1652056, 7982920, 8052307, 9029085, 9072969, 9307042 and 27 more]; CYTH3 [PMID 1652056, 7982920, 8052307, 9029085, 9072969, 9307042 and 28 more]; DOK1 [PMID 1652056, 7982920, 8052307, 9029085, 9307042, 9593664 and 25 more]; EPS8, SOS1 [PMID 1652056, 7982920, 8052307, 9029085, 9307042, 9593664 and 29 more]; GAB1 [PMID 1652056, 7982920, 8052307, 9029085, 9307042, 9593664 and 28 more]; GSN [PMID 1652056, 7982920, 8052307, 8744948, 9029085, 9307042 and 24 more]; MTOR [PMID 1652056, 7982920, 8052307, 9029085, 9307042, 9593664 and 27 more]; PDPK1 [PMID 1652056, 7982920, 8052307, 9029085, 9307042, 9593664 and 25 more]; PIK3CA [PMID 1375946, 1381348, 1652056, 1718989, 7499247, 7513258 and 55 more]; RAC1 [PMID 1652056, 7627555, 7982920, 8052307, 9029085, 9307042 and 67 more]; SGK1 [PMID 1652056, 7982920, 8052307, 9029085, 9307042, 9593664 and 25 more]; VAV2 [PMID 1652056, 7982920, 8052307, 9029085, 9307042, 9438848 and 25 more]; WASF2 [PMID 1652056, 7982920, 8052307, 9029085, 9307042, 9593664 and 34 more].
- IFNG changes the state of CALM1 [PMID 1883394, 8125934, 9846481, 10677043, 11287959, 11972023 and 17 more]; CALM2, CALM3 [PMID 1883394, 8125934, 9846481, 10677043, 11287959, 11972023 and 13 more]; CAMK2A [PMID 1883394, 8125934, 9846481, 10677043, 10777564, 11287959 and 16 more]; CSNK1A1, NFATC3 [PMID 1883394, 8125934, 9630228, 9846481, 10677043, 11287959 and 11 more]; FKBP1A [PMID 1715244, 1883394, 8125934, 9846481, 10677043, 11287959 and 11 more]; MAPK1, MAPK3 [PMID 1330321, 1883394, 7898932, 7992057, 8125934, 8223433 and 86 more]; NFATC2 [PMID 1883394, 8125934, 9846481, 10677043, 10788511, 11030334 and 14 more]; NOS3 [PMID 1883394, 8125934, 9846481, 10677043, 11287959, 11972023 and 13 more]; PPP3CB [PMID 1883394, 8125934, 9846481, 10677043, 11287959, 11972023 and 11 more]; PRKCA [PMID 1883394, 8125934, 8486706, 8903320, 9296496, 9398617 and 21 more]; PRKCB [PMID 1883394, 8125934, 8903320, 9296496, 9846481, 10327068 and 16 more]; PRKCD [PMID 1883394, 8125934, 9846481, 10677043, 11171046, 11287959 and 12 more]; PRKCG [PMID 1883394, 8125934, 9296496, 9846481, 10677043, 11287959 and 12 more]; PRRT2 [PMID 1883394, 8125934, 9846481, 10677043, 11287959, 11532940 and 11 more]; PTK2B [PMID 1883394, 8125934, 9846481, 10677043, 11287959, 11972023 and 12 more]; PTK2 [PMID 1883394, 8125934, 9388267, 9706149, 9755104, 9846481 and 131 more]; RASGRP2 [PMID 1883394, 8125934, 9846481, 10677043, 10918068, 11287959 and 12 more]; SPHK1 [PMID 1883394, 8125934, 9846481, 10463951, 10677043, 11287959 and 11 more].
- IFNGR1 changes the state of CALM1, CALM2, CALM3 [PMID 1883394, 8125934, 9846481, 10677043, 11287959, 11972023 and 13 more]; CAMK2A [PMID 1883394, 8125934, 9846481, 10677043, 10777564, 11287959 and 16 more]; CSNK1A1, NFATC3 [PMID 1883394, 8125934, 9630228, 9846481, 10677043, 11287959 and 11 more]; FKBP1A [PMID 1715244, 1883394, 8125934, 9846481, 10677043, 11287959 and 11 more]; MAPK1, MAPK3 [PMID 1330321, 1883394, 7898932, 7992057, 8125934, 8223433 and 86 more]; NFATC2 [PMID 1883394, 8125934, 9846481, 10677043, 10788511, 11030334 and 14 more]; NOS3 [PMID 1883394, 8125934, 9846481, 10677043, 11287959, 11972023 and 11 more]; PPP3CB [PMID 1883394, 8125934, 9846481, 10677043, 11287959, 11972023 and 11 more]; PRKCA [PMID 1883394, 8125934, 8486706, 8903320, 9296496, 9398617 and 21 more]; PRKCB [PMID 1883394, 8125934, 8903320, 9296496, 9846481, 10327068 and 16 more]; PRKCD [PMID 1883394, 8125934, 9846481, 10677043, 11171046, 11287959 and 12 more]; PRKCG [PMID 1883394, 8125934, 9296496, 9846481, 10677043, 11287959 and 12 more]; PRRT2 [PMID 1883394, 8125934, 9846481, 10677043, 11287959, 11532940 and 11 more]; PTK2B [PMID 1883394, 8125934, 9846481, 10677043, 11287959, 11972023 and 12 more]; PTK2 [PMID 1883394, 8125934, 9846481, 10583594, 10677043, 11287959 and 11 more]; RASGRP2 [PMID 1883394, 8125934, 9846481, 10677043, 10918068, 11287959 and 12 more]; SPHK1 [PMID 1883394, 8125934, 9846481, 10463951, 10677043, 11287959 and 11 more].
- ITK changes the state of ARFGAP1 [PMID 1708307, 8125934, 8316840, 8903320, 9115251, 9388229 and 14 more]; CALM1, CALM2, CALM3 [PMID 1708307, 8125934, 8316840, 8903320, 9115251, 9398617 and 16 more]; CHN2 [PMID 1708307, 8125934, 8316840, 8903320, 9115251, 9398617 and 14 more]; HRAS [PMID 1379346, 1708307, 7637786, 7684828, 7828890, 8125934 and 44 more]; KRAS [PMID 1708307, 8125934, 8316840, 8903320, 9115251, 9398617 and 16 more]; LAT [PMID 9233604, 9489702, 9647226, 10562325, 10640739, 11048639 and 2 more]; NFATC2 [PMID 1708307, 8125934, 8316840, 8903320, 9115251, 9398617 and 14 more]; NRAS [PMID 1379346, 1708307, 8125934, 8316840, 8903320, 9115251 and 24 more]; PRKCA [PMID 1708307, 7612269, 8034732, 8125934, 8316840, 8319594 and 28 more]; PRKCB [PMID 1708307, 7612269, 8034732, 8125934, 8316840, 8319594 and 22 more]; PRKCD [PMID 1708307, 7499357, 7612269, 7935392, 8034732, 8125934 and 36 more]; PRKCE [PMID 1708307, 7612269, 7737351, 8034732, 8125934, 8316840 and 27 more]; PRKCG [PMID 1708307, 8125934, 8316840, 8319594, 8903320, 9115251 and 16 more]; PRKCH [PMID 1708307, 8125934, 8316840, 8319594, 8903320, 9115251 and 14 more]; PRKCQ [PMID 1708307, 3919143, 7612269, 8034732, 8125934, 8316840 and 29 more]; PRRT2 [PMID 1708307, 8125934, 8316840, 8903320, 9115251, 9398617 and 15 more]; RASGRP1 [PMID 1708307, 7612269, 8034732, 8125934, 8316840, 8903320 and 23 more]; RASGRP2 [PMID 1708307, 7612269, 8034732, 8125934, 8316840, 8903320 and 23 more]; RRAS [PMID 1708307, 8125934, 8316840, 8903320, 9115251, 9228027 and 22 more]; TRPC3 [PMID 1708307, 7612269, 8034732, 8125934, 8316840, 8903320 and 21 more].
- JAK1 changes the state of ABI1 [PMID 1652056, 7982920, 8052307, 9029085, 9307042, 9593664 and 38 more]; ABI2, WASF1 [PMID 1652056, 7982920, 8052307, 9029085, 9307042, 9593664 and 25 more]; ADAP1 [PMID 1652056, 7982920, 8052307, 9029085, 9307042, 9593664 and 24 more]; AKT1 [PMID 1652056, 7637810, 7982920, 8052307, 8524413, 8617294 and 66 more]; AKT2, AKT3 [PMID 1652056, 7982920, 8052307, 9029085, 9307042, 9512493 and 27 more]; APC, ARHGEF4 [PMID 1652056, 7982920, 8052307, 9029085, 9307042, 9593664 and 24 more]; ARAP3 [PMID 1652056, 7982920, 8052307, 9029085, 9307042, 9593664 and 24 more]; ARF6 [PMID 1652056, 7982920, 8052307, 9029085, 9307042, 9593664 and 27 more]; BRK1, CYFIP2, NCKAP1 [PMID 1652056, 7982920, 8052307, 9029085, 9307042, 9593664 and 35 more]; BTK [PMID 1652056, 7530500, 7982920, 8052307, 9029085, 9178903 and 26 more]; CALM1, CALM2, CALM3 [PMID 1883394, 8125934, 9846481, 10677043, 11287959, 11972023 and 13 more]; CAMK2A [PMID 1883394, 8125934, 9846481, 10677043, 10777564, 11287959 and 16 more]; CSNK1A1, NFATC3 [PMID 1883394, 8125934, 9630228, 9846481, 10677043, 11287959 and 11 more]; CYTH1 [PMID 1652056, 7982920, 8052307, 9029085, 9072969, 9307042 and 25 more]; CYTH2 [PMID 1652056, 7982920, 8052307, 9029085, 9072969, 9307042 and 27 more]; CYTH3 [PMID 1652056, 7982920, 8052307, 9029085, 9072969, 9307042 and 28 more]; DOK1 [PMID 1652056, 7982920, 8052307, 9029085, 9307042, 9593664 and 25 more]; EPS8 [PMID 1652056, 7982920, 8052307, 9029085, 9307042, 9593664 and 29 more]; FKBP1A [PMID 1715244, 1883394, 8125934, 9846481, 10677043, 11287959 and 11 more]; GAB1 [PMID 1652056, 7982920, 8052307, 9029085, 9307042, 9593664 and 30 more]; GSN [PMID 1652056, 7982920, 8052307, 8744948, 9029085, 9307042 and 24 more]; HRAS [PMID 1371879, 1377053, 1460037, 1532814, 1549362, 1569084 and 160 more]; ITK [PMID 1652056, 7982920, 8052307, 9029085, 9307042, 9326591 and 24 more]; MAPK1 [PMID 1330321, 1883394, 7898932, 7992057, 8125934, 8223433 and 87 more]; MAPK3 [PMID 1330321, 1883394, 7871433, 7898932, 7992057, 8125934 and 94 more]; MTOR [PMID 1652056, 7982920, 8052307, 9029085, 9307042, 9593664 and 27 more]; NFATC2 [PMID 1883394, 8125934, 9846481, 10677043, 10788511, 11030334 and 14 more]; NOS3 [PMID 1883394, 8125934, 9846481, 10677043, 11287959, 11972023 and 11 more]; PDPK1 [PMID 1652056, 7982920, 8052307, 9029085, 9307042, 9593664 and 25 more]; PIK3CA [PMID 1375946, 1381348, 1652056, 1718989, 7499247, 7499365 and 71 more].
- JAK1 changes the state of PPP3CB [PMID 1883394, 8125934, 9846481, 10677043, 11287959, 11972023 and 11 more]; PRKCA [PMID 1883394, 8125934, 8486706, 8903320, 9296496, 9398617 and 21 more]; PRKCB [PMID 1883394, 7737351, 8125934, 8903320, 9296496, 9846481 and 17 more]; PRKCD [PMID 1883394, 8125934, 9846481, 10677043, 11171046, 11287959 and 12 more]; PRKCG [PMID 1883394, 8125934, 9296496, 9846481, 10677043, 11287959 and 12 more]; PRRT2 [PMID 1883394, 8125934, 9846481, 10677043, 11287959, 11532940 and 11 more]; PTK2B [PMID 1883394, 8125934, 9846481, 10677043, 11287959, 11972023 and 12 more]; PTK2 [PMID 1883394, 8125934, 9846481, 10583594, 10677043, 11287959 and 11 more]; RAC1 [PMID 1652056, 7627555, 7982920, 8052307, 9029085, 9307042 and 67 more]; RASGRP2 [PMID 1883394, 8125934, 9846481, 10677043, 10918068, 11287959 and 12 more]; SGK1 [PMID 1652056, 7982920, 8052307, 9029085, 9307042, 9593664 and 25 more]; SOS1 [PMID 1652056, 7982920, 8052307, 9029085, 9307042, 9593664 and 31 more]; SPHK1 [PMID 1883394, 8125934, 9846481, 10463951, 10677043, 11287959 and 11 more]; VAV2 [PMID 1652056, 7982920, 8052307, 9029085, 9307042, 9438848 and 25 more]; WASF2 [PMID 1652056, 7982920, 8052307, 9029085, 9307042, 9593664 and 34 more].
- JAK2 changes the state of CALM1, CALM2, CALM3 [PMID 1883394, 8125934, 9846481, 10677043, 11287959, 11972023 and 13 more]; CAMK2A [PMID 1883394, 8125934, 9846481, 10677043, 10777564, 11287959 and 16 more]; CSNK1A1, NFATC3 [PMID 1883394, 8125934, 9630228, 9846481, 10677043, 11287959 and 11 more]; FKBP1A [PMID 1715244, 1883394, 8125934, 9846481, 10677043, 11287959 and 11 more]; HRAS, NRAS [PMID 1371879, 1377053, 1569084, 1604323, 1721591, 1898771 and 152 more]; KRAS [PMID 1371879, 1377053, 1569084, 1604323, 1721591, 1898771 and 156 more]; MAPK1 [PMID 1330321, 1883394, 7651428, 7898932, 7992057, 8125934 and 918 more]; MAPK3 [PMID 1330321, 1835084, 1883394, 7535768, 7651428, 7687743 and 1053 more]; NFATC2 [PMID 1883394, 8125934, 9846481, 10677043, 10788511, 11030334 and 14 more]; NOS3 [PMID 1883394, 8125934, 9846481, 10677043, 11287959, 11972023 and 11 more]; PPP3CB [PMID 1883394, 8125934, 9846481, 10677043, 11287959, 11972023 and 11 more]; PRKCA [PMID 1883394, 7612269, 8034732, 8125934, 8486706, 8903320 and 27 more]; PRKCB [PMID 1883394, 7612269, 8034732, 8125934, 8903320, 9296496 and 22 more]; PRKCD [PMID 1883394, 7499357, 7612269, 8034732, 8125934, 8749392 and 28 more]; PRKCG [PMID 1883394, 8125934, 9296496, 9846481, 10677043, 11287959 and 12 more]; PRRT2 [PMID 1883394, 8125934, 9846481, 10677043, 11287959, 11532940 and 11 more]; PTK2B [PMID 1883394, 8125934, 9846481, 10677043, 11287959, 11972023 and 12 more]; PTK2 [PMID 1883394, 8125934, 9846481, 10583594, 10677043, 10753828 and 15 more]; RASGRP2 [PMID 1883394, 7612269, 8034732, 8125934, 9846481, 10677043 and 20 more]; SPHK1 [PMID 1883394, 8125934, 9846481, 10463951, 10677043, 11287959 and 11 more].
- Each of KIRREL1, NPHS1, NPHS2 changes the state of ARFGAP1 [PMID 1708307, 8125934, 8316840, 8903320, 9115251, 9388229 and 14 more]; CALM1, CALM2, CALM3 [PMID 1708307, 8125934, 8316840, 8903320, 9115251, 9398617 and 16 more]; CHN2 [PMID 1708307, 8125934, 8316840, 8903320, 9115251, 9398617 and 14 more]; HRAS [PMID 1379346, 1708307, 7637786, 7684828, 7828890, 8125934 and 44 more]; KRAS [PMID 1708307, 8125934, 8316840, 8903320, 9115251, 9398617 and 16 more]; NFATC2 [PMID 1708307, 8125934, 8316840, 8903320, 9115251, 9398617 and 14 more]; NRAS [PMID 1379346, 1708307, 8125934, 8316840, 8903320, 9115251 and 24 more]; PRKCA [PMID 1708307, 8125934, 8316840, 8319594, 8486706, 8903320 and 22 more]; PRKCB, PRKCG [PMID 1708307, 8125934, 8316840, 8319594, 8903320, 9115251 and 16 more]; PRKCD [PMID 1708307, 7935392, 8125934, 8316840, 8319594, 8903320 and 20 more]; PRKCE [PMID 1708307, 7737351, 8125934, 8316840, 8319594, 8486706 and 20 more]; PRKCH [PMID 1708307, 8125934, 8316840, 8319594, 8903320, 9115251 and 14 more]; PRKCQ [PMID 1708307, 3919143, 8125934, 8316840, 8319594, 8903320 and 20 more]; PRRT2 [PMID 1708307, 8125934, 8316840, 8903320, 9115251, 9398617 and 15 more]; RASGRP1 [PMID 1708307, 8125934, 8316840, 8903320, 9115251, 9398617 and 15 more]; RASGRP2 [PMID 1708307, 8125934, 8316840, 8903320, 9115251, 9398617 and 15 more]; RRAS [PMID 1708307, 8125934, 8316840, 8903320, 9115251, 9228027 and 22 more]; TRPC3 [PMID 1708307, 8125934, 8316840, 8903320, 9115251, 9398617 and 14 more].
- KRAS changes the state of ABI1 [PMID 1652056, 7982920, 8052307, 9029085, 9307042, 9593664 and 38 more]; ABI2, WASF1 [PMID 1652056, 7982920, 8052307, 9029085, 9307042, 9593664 and 25 more]; ADAP1 [PMID 1652056, 7982920, 8052307, 9029085, 9307042, 9593664 and 24 more]; AKT1 [PMID 1652056, 7637810, 7982920, 8052307, 8524413, 8617294 and 63 more]; AKT2, AKT3 [PMID 1652056, 7982920, 8052307, 9029085, 9307042, 9512493 and 24 more]; APC, ARHGEF4 [PMID 1652056, 7982920, 8052307, 9029085, 9307042, 9593664 and 24 more]; ARAP3 [PMID 1652056, 7982920, 8052307, 9029085, 9307042, 9593664 and 24 more]; ARF6 [PMID 1652056, 7982920, 8052307, 9029085, 9307042, 9593664 and 27 more]; BRK1, CYFIP2, NCKAP1 [PMID 1652056, 7982920, 8052307, 9029085, 9307042, 9593664 and 35 more]; BTK, ITK [PMID 1652056, 7982920, 8052307, 9029085, 9307042, 9326591 and 24 more]; CYTH1 [PMID 1652056, 7982920, 8052307, 9029085, 9072969, 9307042 and 25 more]; CYTH2 [PMID 1652056, 7982920, 8052307, 9029085, 9072969, 9307042 and 27 more]; CYTH3 [PMID 1652056, 7982920, 8052307, 9029085, 9072969, 9307042 and 28 more]; DOK1 [PMID 1652056, 7982920, 8052307, 9029085, 9307042, 9593664 and 25 more]; EPS8, SOS1 [PMID 1652056, 7982920, 8052307, 9029085, 9307042, 9593664 and 29 more]; GAB1 [PMID 1652056, 7982920, 8052307, 9029085, 9307042, 9593664 and 28 more]; GSN [PMID 1652056, 7982920, 8052307, 8744948, 9029085, 9307042 and 24 more]; HRAS [PMID 1549362, 1652056, 2116237, 2121370, 2833817, 7637787 and 55 more]; MTOR [PMID 1652056, 7982920, 8052307, 9029085, 9307042, 9593664 and 28 more]; PDPK1 [PMID 1652056, 7982920, 8052307, 9029085, 9307042, 9593664 and 25 more]; PIK3CA [PMID 1652056, 7982920, 8052307, 9029085, 9307042, 9593664 and 23 more]; RAC1 [PMID 1652056, 7627555, 7982920, 8052307, 9029085, 9307042 and 67 more]; SGK1 [PMID 1652056, 7982920, 8052307, 9029085, 9307042, 9593664 and 25 more]; VAV2 [PMID 1652056, 7982920, 8052307, 9029085, 9307042, 9438848 and 25 more]; WASF2 [PMID 1652056, 7982920, 8052307, 9029085, 9307042, 9593664 and 34 more].
- LAT changes the state of ABI1 [PMID 1652056, 7982920, 8052307, 9029085, 9307042, 9593664 and 38 more]; ABI2, WASF1 [PMID 1652056, 7982920, 8052307, 9029085, 9307042, 9593664 and 25 more]; ADAP1 [PMID 1652056, 7982920, 8052307, 9029085, 9307042, 9593664 and 24 more]; AKT1 [PMID 1652056, 7637810, 7982920, 8052307, 8524413, 8617294 and 63 more]; AKT2, AKT3 [PMID 1652056, 7982920, 8052307, 9029085, 9307042, 9512493 and 24 more]; APC, ARHGEF4 [PMID 1652056, 7982920, 8052307, 9029085, 9307042, 9593664 and 24 more]; ARAP3 [PMID 1652056, 7982920, 8052307, 9029085, 9307042, 9593664 and 24 more]; ARF6 [PMID 1652056, 7982920, 8052307, 9029085, 9307042, 9593664 and 27 more]; ARFGAP1 [PMID 1708307, 8125934, 8316840, 8903320, 9115251, 9388229 and 15 more]; BRK1, CYFIP2, NCKAP1 [PMID 1652056, 7982920, 8052307, 9029085, 9307042, 9593664 and 35 more]; BTK, ITK [PMID 1652056, 7518558, 7982920, 8052307, 8629002, 8630736 and 29 more]; CALM1, CALM2, CALM3 [PMID 1708307, 8125934, 8316840, 8903320, 9115251, 9398617 and 17 more]; CHN2 [PMID 1708307, 8125934, 8316840, 8903320, 9115251, 9398617 and 15 more]; CYTH1 [PMID 1652056, 7982920, 8052307, 9029085, 9072969, 9307042 and 25 more]; CYTH2 [PMID 1652056, 7982920, 8052307, 9029085, 9072969, 9307042 and 27 more]; CYTH3 [PMID 1652056, 7982920, 8052307, 9029085, 9072969, 9307042 and 28 more]; DOK1 [PMID 1652056, 7982920, 8052307, 9029085, 9307042, 9593664 and 25 more]; EPS8, SOS1 [PMID 1652056, 7982920, 8052307, 9029085, 9307042, 9593664 and 29 more]; GAB1 [PMID 1652056, 7982920, 8052307, 9029085, 9307042, 9593664 and 28 more]; GSN [PMID 1652056, 7982920, 8052307, 8744948, 9029085, 9307042 and 24 more]; HRAS [PMID 1371879, 1377053, 1379346, 1549362, 1569084, 1652056 and 202 more]; KRAS [PMID 1371879, 1377053, 1569084, 1708307, 1721591, 1898771 and 118 more]; MTOR [PMID 1652056, 7982920, 8052307, 9029085, 9307042, 9593664 and 27 more]; NFATC2 [PMID 1708307, 8125934, 8316840, 8903320, 9115251, 9398617 and 15 more]; NRAS [PMID 1371879, 1377053, 1379346, 1569084, 1708307, 1721591 and 126 more]; PDPK1 [PMID 1652056, 7982920, 8052307, 9029085, 9307042, 9593664 and 25 more]; PIK3CA [PMID 1652056, 7982920, 8052307, 9029085, 9307042, 9593664 and 23 more]; PRKCA [PMID 1708307, 7612269, 8034732, 8125934, 8316840, 8319594 and 29 more]; PRKCB [PMID 1708307, 7612269, 8034732, 8125934, 8316840, 8319594 and 23 more]; PRKCD [PMID 1708307, 7499357, 7612269, 7935392, 8034732, 8125934 and 37 more].
- Each of LAT, LCP2 changes the state of PRKCE [PMID 1708307, 7612269, 7737351, 8034732, 8125934, 8316840 and 28 more]; PRKCG [PMID 1708307, 8125934, 8316840, 8319594, 8903320, 9115251 and 17 more]; PRKCH [PMID 1708307, 8125934, 8316840, 8319594, 8903320, 9115251 and 15 more]; PRKCQ [PMID 1708307, 3919143, 7612269, 8034732, 8125934, 8316840 and 30 more]; PRRT2 [PMID 1708307, 8125934, 8316840, 8903320, 9115251, 9398617 and 16 more]; RAC1 [PMID 1652056, 7627555, 7982920, 8052307, 8990121, 9029085 and 84 more]; RASGRP1 [PMID 1708307, 7612269, 8034732, 8125934, 8316840, 8903320 and 24 more]; RASGRP2 [PMID 1708307, 7612269, 8034732, 8125934, 8316840, 8903320 and 24 more]; RRAS [PMID 1708307, 8125934, 8316840, 8903320, 9115251, 9228027 and 23 more]; SGK1 [PMID 1652056, 7982920, 8052307, 9029085, 9307042, 9593664 and 25 more]; TRPC3 [PMID 1708307, 7612269, 8034732, 8125934, 8316840, 8903320 and 22 more]; VAV2 [PMID 1652056, 7982920, 8052307, 9029085, 9307042, 9438848 and 25 more]; WASF2 [PMID 1652056, 7982920, 8052307, 9029085, 9307042, 9593664 and 34 more].
- LCK changes the state of ABI1 [PMID 1374684, 1381348, 1652056, 2466336, 2833705, 7543144 and 163 more]; ABI2, WASF1 [PMID 1374684, 1381348, 1652056, 2466336, 2833705, 7543144 and 151 more]; ADAP1 [PMID 1652056, 7982920, 8052307, 9029085, 9307042, 9593664 and 24 more]; AKT1 [PMID 1374684, 1381348, 1652056, 2466336, 2833705, 7543144 and 186 more]; AKT2 [PMID 1374684, 1381348, 1652056, 2466336, 2833705, 7543144 and 152 more]; AKT3 [PMID 1374684, 1381348, 1652056, 2466336, 2833705, 7543144 and 147 more]; APC, ARHGEF4 [PMID 1652056, 7982920, 8052307, 9029085, 9307042, 9593664 and 24 more]; ARAP3 [PMID 1652056, 7982920, 8052307, 9029085, 9307042, 9593664 and 24 more]; ARF6 [PMID 1652056, 7982920, 8052307, 9029085, 9307042, 9593664 and 27 more]; ARFGAP1 [PMID 1708307, 8125934, 8316840, 8903320, 9115251, 9388229 and 14 more]; BRK1, CYFIP2, NCKAP1, WASF2 [PMID 1374684, 1381348, 1652056, 2466336, 2833705, 7543144 and 159 more]; BTK [PMID 1374684, 1381348, 1652056, 1708307, 2466336, 2833705 and 166 more]; CALM1, CALM2, CALM3 [PMID 1708307, 1883394, 8125934, 8316840, 8903320, 9115251 and 31 more]; CAMK2A [PMID 1883394, 8125934, 9846481, 10677043, 10777564, 11287959 and 16 more]; CD28 [PMID 7568038, 8662792, 8673699, 14647476]; CD80, CD86 [PMID 7568038]; CHN2 [PMID 1708307, 8125934, 8316840, 8903320, 9115251, 9398617 and 17 more]; CSK [PMID 10790433]; CSNK1A1, NFATC3 [PMID 1883394, 8125934, 9630228, 9846481, 10677043, 11287959 and 11 more]; CYTH1 [PMID 1652056, 7982920, 8052307, 9029085, 9072969, 9307042 and 25 more]; CYTH2 [PMID 1652056, 7982920, 8052307, 9029085, 9072969, 9307042 and 27 more]; CYTH3 [PMID 1652056, 7982920, 8052307, 9029085, 9072969, 9307042 and 28 more]; DOK1 [PMID 1652056, 7982920, 8052307, 9029085, 9307042, 9593664 and 26 more]; EPS8 [PMID 1652056, 7982920, 8052307, 9029085, 9307042, 9593664 and 29 more]; FKBP1A [PMID 1715244, 1883394, 8125934, 9846481, 10677043, 11287959 and 11 more]; GAB1 [PMID 1374684, 1381348, 1652056, 2466336, 2833705, 7543144 and 147 more]; GRAP2 [PMID 1374684, 1381348, 1708307, 2466336, 2833705, 7543144 and 148 more]; GSN [PMID 1652056, 7982920, 8052307, 8744948, 9029085, 9307042 and 24 more]; HRAS [PMID 1379346, 1460037, 1532814, 1549362, 1652056, 1708307 and 110 more]; ITK [PMID 1374684, 1381348, 1652056, 2466336, 2833705, 7524075 and 162 more].
- LCK changes the state of KRAS [PMID 1460037, 1532814, 1708307, 8125934, 8316840, 8903320 and 21 more]; LAT [PMID 1374684, 1381348, 1708307, 2466336, 2833705, 7543144 and 158 more]; LCP2 [PMID 1374684, 1381348, 1708307, 2466336, 2833705, 7543144 and 172 more]; MAPK1 [PMID 1330321, 1883394, 7499846, 7898932, 7992057, 8125934 and 85 more]; MAPK3 [PMID 1330321, 1883394, 7898932, 7992057, 8125934, 8223433 and 84 more]; MTOR [PMID 1652056, 7982920, 8052307, 9029085, 9307042, 9593664 and 27 more]; NFATC2 [PMID 1708307, 1883394, 8125934, 8316840, 8903320, 9115251 and 32 more]; NOS3 [PMID 1883394, 8125934, 9846481, 10677043, 11287959, 11972023 and 11 more]; NRAS [PMID 1379346, 1460037, 1532814, 1708307, 8125934, 8316840 and 29 more]; PDPK1 [PMID 1374684, 1381348, 1652056, 2466336, 2833705, 7543144 and 146 more]; PIK3CA [PMID 1652056, 7544353, 7629060, 7982920, 8034624, 8034711 and 38 more]; PPP3CB [PMID 1883394, 8125934, 9846481, 10677043, 11287959, 11972023 and 11 more]; PRKCA [PMID 1708307, 1883394, 8125934, 8316840, 8319594, 8486706 and 37 more]; PRKCB [PMID 1708307, 1883394, 7737351, 8125934, 8316840, 8319594 and 34 more]; PRKCD [PMID 1708307, 1883394, 7935392, 8125934, 8316840, 8319594 and 38 more]; PRKCE [PMID 1708307, 7737351, 8125934, 8316840, 8319594, 8486706 and 20 more]; PRKCG [PMID 1708307, 1883394, 8125934, 8316840, 8319594, 8903320 and 31 more]; PRKCH [PMID 1708307, 8125934, 8316840, 8319594, 8903320, 9115251 and 14 more]; PRKCQ [PMID 1708307, 3919143, 8125934, 8316840, 8319594, 8903320 and 24 more]; PRRT2 [PMID 1708307, 1883394, 8125934, 8316840, 8903320, 9115251 and 30 more]; PTK2B [PMID 1883394, 8125934, 9846481, 10677043, 11287959, 11972023 and 12 more]; PTK2 [PMID 1883394, 8125934, 9846481, 10446041, 10583594, 10677043 and 17 more]; RAC1 [PMID 1374684, 1381348, 1652056, 2466336, 2833705, 7543144 and 207 more]; RASGRP1 [PMID 1708307, 8125934, 8316840, 8903320, 9115251, 9398617 and 15 more]; RASGRP2 [PMID 1708307, 1883394, 8125934, 8316840, 8903320, 9115251 and 30 more]; RRAS [PMID 1708307, 7997267, 8125934, 8316840, 8903320, 9032297 and 26 more]; SGK1 [PMID 1652056, 7982920, 8052307, 9029085, 9307042, 9593664 and 25 more]; SHC1 [PMID 1374684, 1381348, 1708307, 2000405, 2466336, 2833705 and 155 more]; SOS1 [PMID 1374684, 1381348, 1652056, 1708307, 2466336, 2833705 and 177 more]; SPHK1 [PMID 1883394, 8125934, 9846481, 10463951, 10677043, 11287959 and 11 more].
- LCK changes the state of TRPC3 [PMID 1708307, 8125934, 8316840, 8903320, 9115251, 9398617 and 14 more]; VAV1 [PMID 1374684, 1381348, 1381360, 2466336, 2833705, 7543144 and 160 more]; VAV2 [PMID 1374684, 1381348, 1652056, 1708307, 2466336, 2833705 and 163 more].
- LCP2 changes the state of ABI1 [PMID 1652056, 7982920, 8052307, 9029085, 9307042, 9593664 and 38 more]; ABI2, WASF1 [PMID 1652056, 7982920, 8052307, 9029085, 9307042, 9593664 and 25 more]; ADAP1 [PMID 1652056, 7982920, 8052307, 9029085, 9307042, 9593664 and 24 more]; AKT1 [PMID 1652056, 7637810, 7982920, 8052307, 8524413, 8617294 and 63 more]; AKT2, AKT3 [PMID 1652056, 7982920, 8052307, 9029085, 9307042, 9512493 and 24 more]; APC, ARHGEF4 [PMID 1652056, 7982920, 8052307, 9029085, 9307042, 9593664 and 24 more]; ARAP3 [PMID 1652056, 7982920, 8052307, 9029085, 9307042, 9593664 and 24 more]; ARF6 [PMID 1652056, 7982920, 8052307, 9029085, 9307042, 9593664 and 27 more]; ARFGAP1 [PMID 1708307, 8125934, 8316840, 8903320, 9115251, 9388229 and 15 more]; BRK1, CYFIP2, NCKAP1 [PMID 1652056, 7982920, 8052307, 9029085, 9307042, 9593664 and 35 more]; BTK, ITK [PMID 1652056, 7518558, 7982920, 8052307, 8629002, 8630736 and 29 more]; CALM1, CALM2, CALM3 [PMID 1708307, 8125934, 8316840, 8903320, 9115251, 9398617 and 17 more]; CHN2 [PMID 1708307, 8125934, 8316840, 8903320, 9115251, 9398617 and 15 more]; CYTH1 [PMID 1652056, 7982920, 8052307, 9029085, 9072969, 9307042 and 25 more]; CYTH2 [PMID 1652056, 7982920, 8052307, 9029085, 9072969, 9307042 and 27 more]; CYTH3 [PMID 1652056, 7982920, 8052307, 9029085, 9072969, 9307042 and 28 more]; DOK1 [PMID 1652056, 7982920, 8052307, 9029085, 9307042, 9593664 and 25 more]; EPS8, SOS1 [PMID 1652056, 7982920, 8052307, 9029085, 9307042, 9593664 and 29 more]; GAB1 [PMID 1652056, 7982920, 8052307, 9029085, 9307042, 9593664 and 28 more]; GSN [PMID 1652056, 7982920, 8052307, 8744948, 9029085, 9307042 and 24 more]; HRAS [PMID 1379346, 1549362, 1652056, 1708307, 2116237, 2121370 and 106 more]; KRAS [PMID 1708307, 8125934, 8316840, 8903320, 9115251, 9398617 and 17 more]; MTOR [PMID 1652056, 7982920, 8052307, 9029085, 9307042, 9593664 and 27 more]; NFATC2 [PMID 1708307, 8125934, 8316840, 8903320, 9115251, 9398617 and 15 more]; NRAS [PMID 1379346, 1708307, 8125934, 8316840, 8903320, 9115251 and 25 more]; PDPK1 [PMID 1652056, 7982920, 8052307, 9029085, 9307042, 9593664 and 25 more]; PIK3CA [PMID 1652056, 7982920, 8052307, 9029085, 9307042, 9593664 and 23 more]; PRKCA [PMID 1708307, 7612269, 8034732, 8125934, 8316840, 8319594 and 29 more]; PRKCB [PMID 1708307, 7612269, 8034732, 8125934, 8316840, 8319594 and 23 more]; PRKCD [PMID 1708307, 7499357, 7612269, 7935392, 8034732, 8125934 and 37 more].


Pathway: TCR signaling in naïve CD8+ T cells